Anti apoptotic effect of curcumin
Novel Insight to Neuroprotective Potential of Curcumin: A Mechanistic Review of Possible Involvement of Mitochondrial Biogenesis and PI3/Akt/ GSK3 or PI3/Akt/CREB/BDNF Signaling Pathways. Niyoosha Kandezi, et al. Int J Mol Cell Med. 2020 Winter;9(1):1-32. PMC7422850, Fig. 4

Anti apoptotic effect of curcumin. Curcumin prevents cell death by reducing both intrinsic and extrinsic apoptotic pathways. In the extrinsic pathway of apoptosis, death ligands such as TRAIL and FAS cause death receptors activation, which leads to the activation of pro-caspase and caspase 8 and 10, which consequently activate caspase 3 and 7 and lead to apoptosis. In the intrinsic pathway of apoptosis caused by any damage, such as DNA damage, hypoxia, etc., cytochrome C is released and results in the production of apoptosome, and therefore to the activation of caspasce-9, caspase 3 and 7, and finally apoptosis. Some proteins such as BCL-2, BCL-XL inhibit BAX, which leads to stability of the MOMP protein causing mitochondrial survival and inhibiting the apoptosis process. On the other hand, SMAC protein is an inhibitor of XIAP. XIAP is a caspase 3 and 7 inhibitor. Curcumin may inhibit both intrinsic and extrinsic apoptosis, and therefore inhibit the occurrence of cell death. FADD: Fas-associated protein with death domain; TRAIL: tumor necrosis factor related apoptosis-inducing ligand; BID: BH3 interacting-domain death agonist; Bcl-2: B-cell lymphoma 2; MOMP: mitochondrial outer membrane permeabilization; SMAC: second mitochondria-derived activator of caspases;XIAP: X-linked inhibitor of apoptosis protein

Candidate Homo sapiens genes, from OCR of the figure and alias matching: FADD, BAX, BID, XIAP
